SKP1: innate immunity interactions
Curated in InnateDB. Organism: Homo sapiens.

- CCNG2 interacts with SKP1 (physical association). anti tag coimmunoprecipitation, ovary cancer cell, PMID 18784254; affinity chromatography technology, PMID 18784254
- CDC25A interacts with SKP1 (physical association). anti tag coimmunoprecipitation, epithelial cell, cervical cancer cell line, PMID 12234927; affinity chromatography technology, PMID 14752276; affinity chromatography technology, PMID 14603323
- CENPE interacts with SKP1 (physical association). far western blotting, epithelial cell, cervical cancer cell line, PMID 16682006; anti tag coimmunoprecipitation, kidney cell line, PMID 16682006
- CUL1 physically interacts with SKP1 (physical interaction). coimmunoprecipitation, kidney cell line, PMID 14685242; anti tag coimmunoprecipitation, kidney cell line, PMID 12417738; x-ray crystallography, PMID 11961546; pull down, PMID 15452136; two hybrid, PMID 10230407; pull down, PMID 21778237; two hybrid, PMID 9663463; pull down, PMID 9636170; two hybrid, PMID 9636170; pull down, PMID 12504025; pull down, PMID 18818696; pull down, PMID 9736735; isothermal titration calorimetry, PMID 18818696
- Complex of 3 interactors (physical association). anti tag coimmunoprecipitation, epithelial cell, ovary, PMID 10023660
- Complex of 3 interactors (physical association). anti tag coimmunoprecipitation, kidney cell line, PMID 10648623
- Complex of 3 interactors (physical association). anti tag coimmunoprecipitation, kidney cell line, PMID 9990852
- Complex of 3 interactors (physical association). pull down, PMID 18818696
- Complex of 4 interactors (physical association). affinity chromatography technology, kidney cell line, PMID 9990852
- Complex of 4 interactors (physical association). anti tag coimmunoprecipitation, embryonic kidney cell line, PMID 16357137
- Complex of 4 interactors (physical association). anti tag coimmunoprecipitation, fibroblast, kidney, PMID 18203720
- Complex of 4 interactors (physical association). anti tag coimmunoprecipitation, kidney cell line, PMID 10713156
- Complex of 4 interactors (physical association). anti tag coimmunoprecipitation, kidney cell line, PMID 11850407
- Complex of 4 interactors (physical association). anti tag coimmunoprecipitation, kidney cell line, PMID 9990853
- Complex of 5 interactors (ubiquitination reaction; BTRC as enzyme, SKP1 as enzyme, CUL1 as enzyme, NFKBIA as enzyme target). enzymatic study, kidney cell line, PMID 10713156
- FBXO25 interacts with SKP1 (physical association). anti tag coimmunoprecipitation, epithelial cell, cervical cancer cell line, PMID 16278047; affinity chromatography technology, PMID 16278047; affinity chromatography technology, PMID 16714087; affinity chromatography technology, PMID 20473970
- FBXO31 interacts with SKP1 (physical association). anti tag coimmunoprecipitation, embryonic kidney cell line, PMID 16357137; affinity chromatography technology, PMID 16357137; affinity chromatography technology, PMID 23469015; anti tag coimmunoprecipitation, PMID 19412162
- FBXO4 interacts with SKP1 (physical association). anti tag coimmunoprecipitation, epithelial cell, cervical cancer cell line, PMID 16278047; affinity chromatography technology, PMID 17353931; affinity chromatography technology, PMID 10531035; affinity chromatography technology, PMID 16278047; affinity chromatography technology, PMID 24019069
- RNF2 interacts with SKP1 (physical association). affinity chromatography technology, PMID 22325352; anti bait coimmunoprecipitation, epithelial cell, prostate gland, PMID 24457600; affinity chromatography technology, PMID 24457600
- SKP1 interacts with BTRC (physical association). anti tag coimmunoprecipitation, epithelial cell, cervical cancer cell line, PMID 12609982; anti tag coimmunoprecipitation, PMID 11850407; anti tag coimmunoprecipitation, epithelial cell, cervical cancer cell line, PMID 10066435; affinity chromatography technology, PMID 15070733; mammalian protein protein interaction trap, PMID 19159283; affinity chromatography technology, PMID 10531035; affinity chromatography technology, PMID 11483504; affinity chromatography technology, PMID 10228155; affinity chromatography technology, PMID 10514433; affinity chromatography technology, PMID 12609982; affinity chromatography technology, PMID 19933270; affinity chromatography technology, PMID 10644755; coimmunoprecipitation, PMID 10644755; two hybrid, PMID 9660940; affinity chromatography technology, PMID 16275325; affinity chromatography technology, PMID 22388891; affinity chromatography technology, PMID 19061640; affinity chromatography technology, PMID 10023660; affinity chromatography technology, PMID 9990852; affinity chromatography technology, PMID 17215248; affinity chromatography technology, PMID 14706645; affinity chromatography technology, PMID 17463251; affinity chromatography technology, PMID 24469040; affinity chromatography technology, PMID 24811168; anti tag coimmunoprecipitation, PMID 20596027
- SKP1 interacts with CUL1 (physical association). anti bait coimmunoprecipitation, PMID 17290223; two hybrid, PMID 9663463; coimmunoprecipitation, PMID 9663463; coimmunoprecipitation, epithelial cell, colorectal cancer cell line, PMID 9736735; isothermal titration calorimetry, PMID 18818696; affinity chromatography technology, PMID 16759355; affinity chromatography technology, PMID 15966899; affinity chromatography technology, PMID 16357137; affinity chromatography technology, PMID 10648623; affinity chromatography technology, PMID 10713156; affinity chromatography technology, PMID 12628165; affinity chromatography technology, PMID 12609982; affinity chromatography technology, PMID 19270694; affinity chromatography technology, PMID 18094045; affinity chromatography technology, PMID 19933270; affinity chromatography technology, PMID 20832730; affinity chromatography technology, PMID 21249194; affinity chromatography technology, PMID 9430629; affinity chromatography technology, PMID 12904573; affinity chromatography technology, PMID 9636170; affinity chromatography technology, PMID 11027288; affinity chromatography technology, PMID 9663463; affinity chromatography technology, PMID 21169563; affinity chromatography technology, PMID 22767593; affinity chromatography technology, PMID 22474075; affinity chromatography technology, PMID 12684064; affinity chromatography technology, PMID 21145461; affinity chromatography technology, PMID 12504025; affinity chromatography technology, PMID 10023660; affinity chromatography technology, PMID 9990852; affinity chromatography technology, PMID 23324393; affinity chromatography technology, PMID 9736735; x-ray crystallography, PMID 11961546; anti tag coimmunoprecipitation, epithelial cell, embryonic kidney cell line, PMID 21145461; affinity chromatography technology, PMID 23951410
- SKP1 interacts with CUL7 (physical association). anti tag coimmunoprecipitation, epithelial cell, cervical cancer cell line, PMID 12904573; affinity chromatography technology, PMID 12481031; affinity chromatography technology, PMID 17998335; affinity chromatography technology, PMID 23045529
- SKP1 interacts with Cacybp (physical association). affinity chromatography technology, PMID 15996101; nuclear magnetic resonance, PMID 15996101
- SKP1 interacts with Cul1 (physical association). tandem affinity purification, embryonic kidney cell line, PMID 12684064
- SKP1 interacts with FBXO18 (physical association). two hybrid, PMID 11956208; anti tag coimmunoprecipitation, kidney cell line, PMID 11956208; affinity chromatography technology, PMID 11956208; affinity chromatography technology, PMID 23319600
- SKP1 interacts with FBXO2 (physical association). anti tag coimmunoprecipitation, fibroblast, kidney, PMID 17494702; anti tag coimmunoprecipitation, fibroblast, kidney, PMID 18203720; affinity chromatography technology, PMID 15109709; affinity chromatography technology, PMID 17494702; affinity chromatography technology, PMID 18203720
- SKP1 interacts with FBXO6 (physical association). anti tag coimmunoprecipitation, fibroblast, kidney, PMID 17494702; affinity chromatography technology, PMID 17494702; affinity chromatography technology, PMID 21640084; affinity chromatography technology, PMID 18203720; affinity chromatography technology, PMID 22268729; affinity chromatography technology, PMID 17215248
- SKP1 interacts with FBXO7 (physical association). anti tag coimmunoprecipitation, epithelial cell, cervical cancer cell line, PMID 16278047; affinity chromatography technology, PMID 15145941; affinity chromatography technology, PMID 10531035; affinity chromatography technology, PMID 16278047; anti tag coimmunoprecipitation, PMID 20596027
- SKP1 interacts with FBXW11 (physical association). anti tag coimmunoprecipitation, kidney cell line, PMID 10321728; affinity chromatography technology, PMID 15070733; affinity chromatography technology, PMID 19615732; mammalian protein protein interaction trap, PMID 19159283; affinity chromatography technology, PMID 10230406; affinity chromatography technology, PMID 10321728; affinity chromatography technology, PMID 10644755; coimmunoprecipitation, PMID 10644755; affinity chromatography technology, PMID 19159283; affinity chromatography technology, PMID 24500709; anti tag coimmunoprecipitation, PMID 20596027
- SKP1 interacts with Fbxw2 (physical association). anti tag coimmunoprecipitation, kidney cell line, PMID 11735228
- SKP1 interacts with Fbxw4 (physical association). anti tag coimmunoprecipitation, kidney cell line, PMID 11735228
- SKP1 interacts with Fbxw8 (physical association). anti tag coimmunoprecipitation, kidney cell line, PMID 11735228
- SKP1 interacts with HSP90AB1 (physical association). pull down, PMID 18818696
- SKP1 interacts with NEDD8 (physical association). affinity chromatography technology, PMID 21145461; affinity chromatography technology, PMID 16503656; affinity chromatography technology, PMID 18247557; anti tag coimmunoprecipitation, epithelial cell, embryonic kidney cell line, PMID 21145461
- SKP1 interacts with NFKBIA (physical association). coimmunoprecipitation, epithelial cell, cervical cancer cell line, PMID 10066435; affinity chromatography technology, epithelial cell, cervical cancer cell line, PMID 9990852; affinity chromatography technology, PMID 10514433; affinity chromatography technology, PMID 10066435; affinity chromatography technology, PMID 22590978; tandem affinity purification, PMID 14743216
- SKP1 interacts with SKP2 (physical association). anti tag coimmunoprecipitation, epithelial cell, cervical cancer cell line, PMID 12609982; two hybrid, PMID 9663463; pull down, PMID 18818696; affinity chromatography technology, PMID 16880511; affinity chromatography technology, PMID 15070733; affinity chromatography technology, PMID 15469821; anti bait coimmunoprecipitation, PMID 16376880; affinity chromatography technology, PMID 12609982; affinity chromatography technology, PMID 20041211; affinity chromatography technology, PMID 19270694; affinity chromatography technology, PMID 20160477; affinity chromatography technology, PMID 22310285; affinity chromatography technology, PMID 10559916; affinity chromatography technology, PMID 19398581; affinity chromatography technology, PMID 16275325; affinity chromatography technology, PMID 22464731; affinity chromatography technology, PMID 15456869; affinity chromatography technology, PMID 23261596; affinity chromatography technology, PMID 18239684; x-ray crystallography, PMID 11961546; pull down, PMID 23911321; affinity chromatography technology, PMID 17463251; affinity chromatography technology, PMID 23868976; affinity chromatography technology, PMID 24085301; x-ray crystallography, PMID 11099048; anti tag coimmunoprecipitation, PMID 18667692
- SKP1 interacts with ZC3HC1 (physical association). two hybrid, PMID 16009132; pull down, PMID 16009132; coimmunoprecipitation, epithelial cell, cervical cancer cell line, PMID 16009132; affinity chromatography technology, PMID 17389604; affinity chromatography technology, PMID 16009132; affinity chromatography technology, PMID 22205987
- SUGT1 interacts with SKP1 (physical association). pull down, PMID 18818696; isothermal titration calorimetry, PMID 18818696; affinity chromatography technology, PMID 16501598
- SUGT1 physically interacts with SKP1 (physical interaction). coimmunoprecipitation, epithelial cell, cervical cancer cell line, PMID 16501598
- SUZ12 interacts with SKP1 (physical association). anti bait coimmunoprecipitation, epithelial cell, prostate gland, PMID 24457600; affinity chromatography technology, PMID 24457600